The Antimicrobial Snakin (ASN) Family (TC 8.B.46)

Transporter Classification Database family. Class 8: Accessory Factors Involved in Transport; subclass 8.B: Ribosomally synthesized protein/peptide toxins/agonists that target channels and carriers.

The Antimicrobial Snakin (ASN) Family Snakin-1 (SN1) from potato is a cysteine-rich antimicrobial peptide with high evolutionary conservation. It has 63 amino acid residues after processing of the 88 aa precursor, 12 of which are cysteines capable of forming six disulfide bonds. SN1 localizes in the plasma membrane, and it is present mainly in tissues associated with active growth and cell division. SN1 is active in vitro against bacteria, fungus, yeasts, and even animal/human pathogens. It was shown that it also confers in vivo protection against commercially relevant pathogens in overexpressing potato, wheat, and lettuce plants. Although researchers have demonstrated SN1 can disrupt the membranes of E. coli, its integral antimicrobial mechanism remains unknown. It is likely that broad-spectrum antimicrobial activity is a combined outcome of membrane disruption and inhibition of intracellular functions. Besides, in potato, partial SN1 silencing affects cell division, leaf metabolism, and cell wall composition, thus revealing additional roles in growth and development. Its silencing also affects reactive oxygen species (ROS) and ROS scavenger levels. This finding indicates its participation in redox balance. Moreover, SN1 alters hormone levels, suggesting its involvement in the complex hormonal crosstalk. Altogether, SN1 has the potential to integrate development and defense signals directly and/or indirectly by modulating protein activity, modifying hormone balance and/or participating in redox regulation. Evidence supports a paramount role to SN1 in the mechanism underlying growth and immunity balance. Furthermore, SN1 may be a promising candidate in preservation, and pharmaceutical or agricultural biotechnology applications.